chorismate pyruvate-lyase (3-hydroxybenzoate-forming)
KEGG reaction R10597

Equation
Chorismate <=> 3-Hydroxybenzoate + Pyruvate

Compounds
* Pyruvate (C00022, C3H4O3)
* Chorismate (C00251, C10H10O6)
* 3-Hydroxybenzoate (C00587, C7H6O3)

Substrate-product pairs
* Pyruvate / Chorismate (RC02148)
* Chorismate / 3-Hydroxybenzoate (RC03212)

Pathways
* Phenylalanine, tyrosine and tryptophan biosynthesis (map00400)

Enzymes
* 3-hydroxybenzoate synthase (EC 4.1.3.45)

Orthologs
* chorismate lyase / 3-hydroxybenzoate synthase (xanB2, K18240)

Cross-references
* RHEA: 38318
